Curated chemical-gene interactions, Comparative Toxicogenomics Database
Organism: Homo sapiens

The compound results in decreased expression of mRNA:
- ABCC1, GCLC (PMID 16882163)

The compound results in increased expression of mRNA:
- CYP1A1 (PMID 7697808)
- CYP3A5 (PMID 16882163)

The compound results in increased activity of protein:
- NR1I2 (PMID 25455453)

Interactions in context:
- Tretinoin inhibits the reaction [the compound results in increased expression of CYP1A1 mRNA] (PMID 7697808)
- [the compound results in increased activity of NR1I2 protein] which results in increased expression of CYP3A4 mRNA (PMID 25455453)

Effects on cell and tissue processes:
- the compound results in decreased cell population proliferation, in Foreskin, Cells, Cultured (PMID 507931)
- the compound inhibits the reaction [Leukotriene B4 results in increased leukocyte chemotaxis], in Epidermis, Neutrophils (PMID 9372316)

Compound: Clobetasol (MeSH D002990)
